Heme O biosynthesis in Mycobacterium sp. (strain KMS)

Class: Porphyrin-containing compound metabolism

Sub-pathway: heme O from protoheme
Step 1 of 1: Protoheme IX farnesyltransferase, gene ctaB (Mkms_2461), UniProt A1UFQ0, EC 2.5.1.141
  heme b + (2E,6E)-farnesyl diphosphate + H2O = Fe(II)-heme o + diphosphate [RHEA:28070]
  Location: Cell membrane; Multi-pass membrane protein
  Function: Converts heme B (protoheme IX) to heme O by substitution of the vinyl group on carbon 2 of heme B porphyrin ring with a hydroxyethyl farnesyl side group.
  Evidence for the pathway: by sequence model
